Caption: Schematic representation of the signalling pathways and deletions investigated in the current study. a The three main sugar signalling pathways in S. cerevisiae, adapted from []. The Snf3p/Rgt2p pathway (green) handles expression of hexose transporters in response to extracellular glucose. The SNF1/Mig1p pathway (red) handles expression of genes related to alternative (non-glucose) carbon sources in response to intracellular phosphorylated glucose. The cAMP/PKA pathway (blue) handles e.g. cellular growth, homeostasis and stress response. b Detailed schematic map of the cAMP/PKA pathway with the genes that were deleted in the current study marked with a red cross. Note that two of the three genes (IRA2, HOG1) are closely related to the pathway, whereas the third one (ISU1) is located in the mitochondria and seemingly unrelated to the cAMP/PKA pathway. b was adapted from [, , , , –]. Solid arrows represent reactions/transport and dashed arrows represent induction (arrowhead) or repression (hammerhead)
Paper: Exploring the xylose paradox in Saccharomyces cerevisiae through in vivo sugar signalomics of targeted deletants. Karen O. Osiro, et al. Microb Cell Fact. 2019;18:88. PMC6532234, Fig. 1
Pathway figure: The signalling pathways and deletions investigated in the current study
